Type: protein
Organism: Homo sapiens

Targets:
1. [this protein] up-regulates the quantity of 3,3',5'-triiodothyronine (small molecule) by chemical modification. PMID 1400883
2. [this protein] up-regulates the quantity of iodide (small molecule) by chemical modification. PMID 34674502
3. [this protein] down-regulates the quantity of L-thyroxine (small molecule) by chemical modification. PMID 1400883

Regulator: DIO1
Identifier: P49895
Protein name: Type I iodothyronine deiodinase